Relations of Homo sapiens CYP4F22 in Recon X, through Pathway Commons
These relations were computed from reaction records, so a cited paper may support only one of the underlying steps.

CYP4F22 catalyses a step that follows the step catalysed by ACSL1 [PMID 8244977, 9784915, 9862787]; ACSL3 [PMID 8244977, 9784915, 9862787]; ACSL4 [PMID 8244977, 9784915, 9862787]; ACSL5 [PMID 8244977, 9784915, 9862787]; CYP4F2 [PMID 2549038, 2836406, 8244977, 9539102, 9799565, 9862787 and 4 more]; CYP4F3 [PMID 2549038, 2836406, 8244977, 9539102, 9799565, 9862787 and 4 more]; EPHX1 [PMID 2377602, 3942774, 9837935, 10224163]; MGST1 [PMID 2377602, 8244977, 9755286, 9799565, 9837935, 9862787 and 2 more]; MGST2 [PMID 2377602, 8244977, 9755286, 9799565, 9837935, 9862787 and 2 more]; MGST3 [PMID 2377602, 8244977, 9755286, 9799565, 9837935, 9862787 and 2 more]; SLC27A2 [PMID 8244977, 9784915, 9862787].
CYP4F22 catalyses a step that precedes the step catalysed by CYP4F2 [PMID 2549038, 2836406, 8244977, 9539102, 9799565, 9862787 and 4 more]; CYP4F3 [PMID 2549038, 2836406, 8244977, 9539102, 9799565, 9862787 and 4 more].
CYP4F22 controls consumption of (5Z,9E,14Z)-(8xi,11R,12S)-11,12-epoxy-8-hydroxyicosa-5,9,14-trienoate [PMID 2377602, 9837935, 10224163]; (R,R,R)-alpha-tocopherol [PMID 11997390]; 10,11-dihydro-20,20-dihydroxyleukotriene B4 [PMID 8244977, 9862787]; 12-dehydro-leukotriene B4(1-) [PMID 9799565, 9862787, 11368003]; 12-oxo-20-dihydroxy-leukotriene B4 [PMID 9799565, 9862787, 11368003]; 13-hydroxy-alpha-tocopherol [PMID 11997390]; 20,20-dihydroxyleukotriene B4 [PMID 9799565, 9862787, 11368003]; 5(S)-HETE [PMID 1326548, 7929234]; alpha-tocotrienol [PMID 10191290, 11997390, 12368403]; leukotriene B4(1-) [PMID 2377602, 9837935, 10224163]; leukotriene B5 [PMID 8847485].
CYP4F22 controls production of 10,11-dihydro-20,20-dihydroxyleukotriene B4 [PMID 8244977, 9862787]; 12,20-DiHETE [PMID 3040745]; 12-Oxo-20-trihydroxy-leukotriene B4 [PMID 9799565, 9862787, 11368003]; 12-oxo-20-dihydroxy-leukotriene B4 [PMID 9799565, 9862787, 11368003]; 13-hydroxy-alpha-tocopherol [PMID 11997390]; 20,20-dihydroxyleukotriene B4 [PMID 9799565, 9862787, 11368003].